A biochemical reaction

## Equation
(3S,4S)-3-Hydroxytetradecane-1,3,4-tricarboxylate + CoA <=> Lauroyl-CoA + H2O + 2-Oxoglutarate

## Compounds
  H2O (C00001, H2O)
  CoA (C00010, C21H36N7O16P3S)
  2-Oxoglutarate (C00026, C5H6O5)
  Lauroyl-CoA (C01832, C33H58N7O17P3S)
  (3S,4S)-3-Hydroxytetradecane-1,3,4-tricarboxylate (C04529, C17H30O7)

## Substrate-product pairs
  CoA / Lauroyl-CoA (RC00004)
  2-Oxoglutarate / (3S,4S)-3-Hydroxytetradecane-1,3,4-tricarboxylate (RC00406)

Name of this reaction: 3-hydroxytetradecane-1,3,4-tricarboxylate 2-oxoglutarate-lyase (CoA-acylating)
KEGG reaction R03859

## Enzymes
  4.1.3.30 methylisocitrate lyase (EC 2.3.3.4)

## Cross-references
  RHEA: 10367
